A biochemical reaction

Equation
Naringenin 7-O-beta-D-glucoside + H2O <=> Naringenin + beta-D-Glucose

Compounds
* H2O (C00001, H2O)
* beta-D-Glucose (C00221, C6H12O6)
* Naringenin (C00509, C15H12O5)
* Naringenin 7-O-beta-D-glucoside (C09099, C21H22O10)

Substrate-product pairs
* Naringenin / Naringenin 7-O-beta-D-glucoside (RC00171)

Pathways
* Degradation of flavonoids (map00946)
* Metabolic pathways (map01100)

Name of this reaction: naringenin 7-O-beta-D-glucoside glucohydrolase
KEGG reaction R13081

Enzymes
* beta-glucosidase (EC 3.2.1.21)

Orthologs
* beta-glucosidase (bglX, K05349): Arabidopsis AT3G47000, AT3G47010, AT3G47040, AT5G04885, AT5G20940, AT5G20950; E. coli bglX
* beta-glucosidase (bglB, K05350): human GBA3; Arabidopsis BGLU45, BGLU46, BGLU43, BGLU44, BGLU47

References
* Goris T et al. Flavonoid-Modifying Capabilities of the Human Gut Microbiome-An In Silico Study. Nutrients 13:2688 (2021) PMID:34444848
